MNXR184640: tripeptidyl-peptidase II

Reaction: Tripeptidyl-Peptidase-II-Substrates (MNXM1091364) + H2O (WATER) = Peptides-holder (MNXM1091371) + H(+) (MNXM1) + TRIPEPTIDES (MNXM733320)
Mass and charge balanced.
Compounds:
- Tripeptidyl-Peptidase-II-Substrates (MNXM1091364; seedM:cpd36087), C8H10N4O5*5, charge 1, SMILES [*]OC(=O)[C@H]([*])NC(=O)[C@H]([*])NC(=O)[C@H]([*])NC(=O)[C@H]([*])[NH3+]
- H2O (WATER; mnx:WATER), H2O, charge 0, SMILES [H]O[H]
- Peptides-holder (MNXM1091371; seedM:cpd36163), C2H3NO2*2, charge 0, SMILES [*][NH2+][C@@H]([*])C(=O)[O-]
- H(+) (MNXM1; mnx:PROTON), H, charge 1, SMILES [H+]
- TRIPEPTIDES (MNXM733320; seedM:cpd28237), C6H8N3O4*3, charge 0, SMILES [*][C@H]([NH3+])C(=O)N[C@@H]([*])C(=O)N[C@@H]([*])C(=O)[O-]
EC numbers: 3.4.14.10 (tripeptidyl-peptidase II)

The same reaction in each source database:
- ModelSEED rxn42490: H2O + Tripeptidyl-Peptidase-II-Substrates = H+ + TRIPEPTIDES + Peptides-holder
